Ortholog: conserved oligomeric Golgi complex subunit 7
KEGG ortholog K20294
Symbol: COG7

Diseases
Congenital disorders of glycosylation type II (H00119)

Functional classification
KEGG Orthology (KO) > Brite Hierarchies > Protein families: genetic information processing > Membrane trafficking
Membrane trafficking > Endosome - Golgi transport > Tethering complex > Conserved oligomeric Golgi (COG) complex

Genes in model organisms
Homo sapiens (human): COG7
Mus musculus (house mouse): Cog7
Drosophila melanogaster (fruit fly): Cog7
Arabidopsis thaliana (thale cress): EYE
Rattus norvegicus (rat): Cog7
Danio rerio (zebrafish): cog7
Oryza sativa japonica (Japanese rice): 4341798

References
Loh E and Hong W. Sec34 is implicated in traffic from the endoplasmic reticulum to the Golgi and exists in a complex with GTC-90 and ldlBp. J Biol Chem 277:21955-61 (2002) doi:10.1074/jbc.M202326200
